Protocadherin gamma-B6 (gene PCDHGB6, UniProt Q9Y5F9, HMDBP07927, locus 5q31); also called PCDH-gamma-B6

Organism: Homo sapiens
Location: Cell membrane; Single-pass type I membrane protein
General function: Involved in calcium ion binding
Specific function: Potential calcium-dependent cell-adhesion protein. May be involved in the establishment and maintenance of specific neuronal connections in the brain
Domains: Cadherin (PF00028), Cadherin_2 (PF08266)

Associated metabolites:
Calcium

Gene Ontology:
Component: cell part; membrane; plasma membrane
Function: ion binding; cation binding; metal ion binding; binding; calcium ion binding
Process: cellular process; cell adhesion; cell-cell adhesion; homophilic cell adhesion

References:
PMID 10380929